Pathway: tricarboxylic acid cycle
Organism: Proteus mirabilis (strain HI4320)

Class: Carbohydrate metabolism

Sub-pathway: oxaloacetate from (S)-malate (quinone route)
Step 1 of 1: Probable malate:quinone oxidoreductase, gene mqo (PMI1931), UniProt B4F088, EC 1.1.5.4
  (S)-malate + a quinone = a quinol + oxaloacetate [RHEA:46012]
  Cofactors: FAD
  Evidence for the pathway: by sequence model

Sub-pathway: succinate from succinyl-CoA (ligase route)
Step 1 of 1: Succinate--CoA ligase [ADP-forming] subunit beta, gene sucC (PMI0571), UniProt B4ESR1, EC 6.2.1.5
  succinyl-CoA + ADP + phosphate => succinate + ATP + CoA [RHEA:17661]
  succinyl-CoA + GDP + phosphate => GTP + succinate + CoA [RHEA:22120]
  Cofactors: Mg(2+)
  Evidence for the pathway: by sequence model
